Organism: Pseudomonas fluorescens Pf-5
Source: RegPrecise 3
Regulator type: RNA regulatory element
Size: 1 genes in 1 operons
Method: comparative genomics reconstruction; positions are relative to the first gene's start codon

Regulated operons:
Operon rpsO
  Element: GTTGAAACTGTTCTT... at -45 (score 50.8)
  rpsO (PFL_0847): SSU ribosomal protein S15p (S13e)

Regulon: S15 regulon
Biological process: Ribosome biogenesis
Regulator family: RF00114
Regulog: S15 - Pseudomonadaceae
